Kinase: Map2k1 (mitogen activated protein kinase kinase 1)
Organism: Rattus norvegicus
Source: PhosphoSitePlus kinase-substrate dataset
Notation: residue and position, then seven residues on each side, with modifiable residues in lower case

Substrates (6):
- Arrb2 (arrestin, beta 2): T383 EFDTNYAtDDDIVFE (in vivo and in vitro, human kinase)
- Bcl2 (BCL2, apoptosis regulator): S70 RDTAARTsPLRPLVA (in vivo)
- Map2k1 (mitogen activated protein kinase kinase 1): S218 VsGQLIDsMANsFVG in Pkinase (in vivo and in vitro); S222 LIDsMANsFVGTRSY in Pkinase (in vivo and in vitro)
- Mapk1 (mitogen activated protein kinase 1): T183 HDHtGFLtEyVAtRW in Pkinase (in vivo and in vitro); Y185 HtGFLtEyVAtRWYR in Pkinase (in vivo and in vitro); T183 HDHtGFLtEyVAtRW in Pkinase (in vitro, human kinase); Y185 HtGFLtEyVAtRWYR in Pkinase (in vitro, human kinase); T183 HDHtGFLtEyVAtRW in Pkinase (in vitro, rabbit kinase)
- Mapk3 (mitogen activated protein kinase 3): Y205 HTGFLtEyVAtRWYR in Pkinase (in vivo and in vitro); T203 HDHTGFLtEyVAtRW in Pkinase (in vivo and in vitro); Y205 HTGFLtEyVAtRWYR in Pkinase (in vitro, human kinase); T203 HDHTGFLtEyVAtRW in Pkinase (in vitro, human kinase)
- Th (tyrosine hydroxylase): S31 KQAEAVtsPRFIGRR in TOH_N (in vivo)
